EC 5.6.1.6: channel-conductance-controlling ATPase (BRENDA) (part 5 of 7)
Variants in Homo sapiens: F337C (the mutation exhibits strong gain of function effects) [Wei 2016]; F337L (the mutation exhibits strong gain of function effects) [Wei 2016]; F337S (the mutation exhibits strong gain of function effects and markedly increases the activities of enzyme constructs that cannot be activated by ATP) [Wei 2016]; G551D (the mutation impairs ATP hydrolysis and thereby makes the enzyme refractory to cAMP stimulation) [Xie 2016]; R334C (the mutant enzyme is unaffected by external ZnCl2 even at 5 mM concentrations. At steady activation, 0.05 mM external ZnCl2 inhibits its channel conductance by 54.47%. Internal curcumin reverses the Zn2+ inhibition) [Wang 2016]; R334C/E1126A (this double mutant is insensitive to 0.05 mM ZnCl2) [Wang 2016]; T1122C (0.05 mM ZnCl2 decreases the channel conductance of the mutant by about 55.2%. Internal curcumin reverses the Zn2+ inhibition) [Wang 2016]; T122H (the mutant exhibits Cl--independent Zn2+ inhibition) [Wang 2016]; E1371S (the mutant has no ATPase activity) [Zwick 2016]; F508del (the mutation is associated with cystic fibrosis) [Ehrhardt 2016]; F508del (the in-frame deletion causes cystic fibrosis) [Wang 2018]; D572N (the mutation disrupts the interaction of ATP with ATP-binding site 1) [Chen 2017]; G1349D (the mutation is associated with cystic fibrosis and greatly disturbs enzyme intraburst gating) [Chen 2017]; K464A (the mutation disrupts the interaction of ATP with ATP-binding site 1) [Chen 2017]
Subunits in Homo sapiens: enzyme of the ABC transporter family [Sheppard 1999, Chen 1996, Tusnady 1997, Kleizen 2000]; CFTR is composed of five domains: two membrane-spanning domains which form the channel pore, two nucleotide-binding domains and a regulatory R domain. Phosphorylation of the R domain determines channel activity, ATP hydrolysis by the nucleotide-binding domains controls gating [Sheppard 1999]; x * 150000-170000, fully glycosylated DELTAF508-CFTR, SDS-PAGE [Seibert 1999]; the enzyme contains a tandem repeat of six transmembrane helices, each set followed by an ATP-binding domain, an additional, large, N-terminal hydrophobic region contains 4-6 transmembrane helices, is occasionally glycosylated on the cell surface and may play a key role in interactions with anionic compounds [Tusnady 1997]; sequence differences in the first membrane-spanning domains in human and Xenopus sp. are responsible for the differences in the permeation properties of human and Xenopus CFTR, the first extracellular loop influences channel gating [Price 1996]; the MW of the fusion protein of glutathione S-transferase and nucleotide binding domain 1 determined by SDS-PAGE is 70000 Da [Howell 2004]; monomer (1 * 170000, CFTR exitsts as monomers and multimers, the monomer is the minimum functional unit required for channel and ATPase activity, SDS-PAGE) [Ramjeesingh 2001]; enzyme function does not require a multimeric complex for function, reconstituted monomers are sufficient to mediate regulated chloride conduction and ATPase activity [Ramjeesingh 2001]; multimer (CFTR exitsts as monomers and multimers) [Ramjeesingh 2001]; the isolated nucleotide-binding domains exhibit adenylate kinase activity, while the full-length purified and reconstituted protein functions as a ATPase [Ramjeesingh 2008]; nucleotide-binding domains 1 and 2 interact in head-to-tail configuration. Protein phosphorylation by protein kinase A promotes formation of the nucleotide-binding domain heterodimer [Mense 2006]; x * 180000, untagged CFTR, SDS-PAGE, x * 210000, GFP-tagged CFTR, SDS-PAGE [Bajmoczi 2009]; the interdomain contacts comprise aromatic clusters important for stabilization of the interfaces and also involve the Q-loops and X-loops that are in close proximity to the ATP binding sites. Aromatic clusters mediate domain-swapping interactions, structure modelling, overview [He 2008]; reconstruction of the three-dimensional structure from negatively stained EM images of purified glycosylated mature CFTR, CFTR comprises a small dome-shaped extracellular and membrane-spanning domain and a large cytoplasmic domain with orifices beneath the putative transmembrane domain [Mio 2008]
Subunits in Homo sapiens: the nucleotide binding sites form a head-to-tail dimer with two ATP-binding sites located at the dimer interface, homology modeling of the nucleotide binding domain 2 based on the crystal structure, PDB code 1XMI, construction of a NBD1-NBD2 heterodimer by protein-protein docking, overview [Huang 2009]; structure modelling, overview [Hwang 2009]; CFTR is a polytopic membrane protein that functions as a Cl- channel and consists of two membrane spanning domains, two cytosolic nucleotide binding domains, and a cytosolic regulatory domain. The assembly of CFTR into an ion channel is complicated because it requires the coordinated folding and assembly of its membrane and cytoplasmic domains into a functional unit. Misfolding of CFTR and analysis by trypsin proteolysis patterns of misfolded CFTR, model of calnexin action in CFTR folding, overview [Rosser 2008]; x * 140000-150000, recombinant mutant DELTAPhe508, SDS-PAGE [Wellhauser 2009]; the four domains comprising CFTR are encoded by a single gene comprising an N-terminal TMD1 and NBD1 and a C-terminal TMD2 and NBD2. In the head subdomain, conserved motifs include the Walker A and B motifs involved in nucleotide coordination and hydrolysis, while the conserved ABC signature sequence, LSGGQXXR, is in the tail subdomain [Muallem 2009]; comparison of CFTR protein sequences to those of other ABC transporters, structure analysis, overview. A residue, identified as being involved in CFTR functional divergence, by virtue of being both CFTR-specific and conserved among all CFTR orthologs, is R352 in the sixth transmembrane helix, TM6. R352 interacts with absolutely conserved D993 in TM9 to stabilize the open-channel state [Jordan 2008]; polyethylene glycols with a hydrodynamic radius smaller than 0.95 nm added from the intracellular side greatly suppress the inward unitary anionic conductance, whereas only molecules with hydrodynamic radius below 0.62 nm applied extracellularly are able to affect the outward unitary anionic currents. Larger molecules with hydrodynamic radius of 1.16-1.84 nm added from either side are completely excluded from the pore and have no significant effect on the single-channel conductance. The cut-off radius of the inner entrance of CFTR channel pore is 1.19 nm. The outer entrance is narrower with its cut-off radius of 0.70 nm and is dilated to about 0.93 nm when a non-hydrolyzable ATP analog, 5'-adenylylimidodiphosphate, is added to the intracellular solution [Krasilnikov 2011]
Subunits in Homo sapiens: enzyme domain structure consisting of two transmembrane domains, two nucleotide?binding domains, and one regulatory domain, overview. Head-to-tail arrangement of the nucleotide-binding domain dimer [Gout 2012]; construction of a putative molecular three-dimensional model of the nucleotide-binding domain 1-nucleotide-binding domain 2 heterodimer [Randak 2013]; x * 150000, SDS-PAGE [Wei 2016]
Molecular weight in Homo sapiens: the MW of the fusion protein of glutathione S-transferase and nucleotide binding domain 1 determined by SDS-PAGE is 70000 Da [Howell 2004]; 170000 Da (1 * 170000, CFTR exitsts as monomers and multimers, the monomer is the minimum functional unit required for channel and ATPase activity, SDS-PAGE) [Ramjeesingh 2001]; nucleotide binding domain 1 and nucleotide binding domain 2 are expressed as proteins with molecular mass of 30000 Da [Kidd Jackie 2004]; 165000 Da (SDS-PAGE, mannose rich isoform of CFTR) [van Barneveld 2006]; 195000 Da (SDS-PAGE or immunoprecipitation, complex-glycosylated isoform of CFTR) [van Barneveld 2006]; 180000 Da (x * 180000, untagged CFTR, SDS-PAGE, x * 210000, GFP-tagged CFTR, SDS-PAGE) [Bajmoczi 2009]; 210000 Da (x * 180000, untagged CFTR, SDS-PAGE, x * 210000, GFP-tagged CFTR, SDS-PAGE) [Bajmoczi 2009]; 212000 Da (gel filtration) [Hildebrandt 2017]
pH optimum in Homo sapiens: 7.4 (ion channel activity assay at) [Mio 2008]; 7.4 (ion channel assay at) [Wellhauser 2009]; 7.5 (ATPase assay at) [Wellhauser 2009]; 7.3 (assay at) [Randak 2013]; 7.3 (gating assay at) [Dong 2015]; 7.5 (adenylate kinase assay at) [Dong 2015]; 7.4 (assay at) [Lin 2014, Gao 2015]
Temperature optimum in Homo sapiens: 37 °C (assay at) [Aleksandrov 2008]; 37 °C (Cl- ion transport assay at) [Sun 2008]; 22 °C (ion channel activity assay at room temperature) [Mio 2008]; 27 °C (ion channel assay at) [Wellhauser 2009]; 37 °C (ATPase assay at) [Wellhauser 2009]; 23-26 °C (assay at room temperature) [Randak 2013]; 23-26 °C (gating assay at room temperature) [Dong 2015]; 37 °C (adenylate kinase assay at) [Dong 2015]
Temperature range in Homo sapiens: 26-37 °C (at 26°C dramatic increase in CFTR protein levels as compared to the protein isolated from the tissue incubated at 37°C) [van Barneveld 2006]
pH stability in Homo sapiens: 5.8-8.8 (when compared with the control (pH 7.3), acidifying pH to 6.3 or alkalinizing pH to 8.3 and 8.8 causes small reductions in the open-time constant of wild type enzyme. By contrast, the fast closed-time constant which describes the short-lived closures that interrupt open bursts, is greatly increased at pH 5.8 and 6.3) [Chen 2017]
Thermal stability in Homo sapiens: 22-25 °C (the enzyme, in the absence of lipid or nucleotide, is unstable at room temperature, losing approximately half its ATP hydrolysis activity over a 30 minute period. The melting temperature is 22.7°C) [Hildebrandt 2017]
Stability in Homo sapiens: in cycloheximide-treated clone C9 cells, the expressed GFP-CFTR exhibits a half-life of 48-72 h [Bajmoczi 2009]; in the absence of ATP, the Gd-HCl concentration to denature half of the proteins is about 2.2 M. A smaller Gd-HCl concentration,1.4 M, is needed to produce the same effect upon the application of 25 nM of 2-pyrimidin-7,8-benzoflavone [Galfre 2012]; phosphatidylserine specifically stabilizes ATPase activity of the purified enzyme [Hildebrandt 2017]
Crystal structure in Homo sapiens: by hanging drop method, at 20 A resolution in the xy plane, at 30 A resolution along z plane, two crystal forms, one with a roughly hexagonal profile, the other with an opened-out triangular profile, the two conformations are in presence of a nucleotide, which may be related to the role of CFTR as an ion channel rather than a transporter, and may represent the open and closed states of the channel [Rosenberg 2004]; 3D structure constructed by molecular modeling. Residue F508 mediates a tertiary interaction between the surface of nucleotide-binding domain 1 and a cytoplasmic loop in the C-terminal membrane-spanning domain [Serohijos 2008]; cryo-electron microscopy [Hoffmann 2018]; mutant enzyme F508del, microbatch method, using 40% (w/v) PEG 400, 100 mM NH4Cl, and 100 mM MES, pH 6.0 [Wang 2018]
Cloning in Homo sapiens: expression in Xenopus oocytes [Weinreich 1999, Naren 1998, Vergani 2003]; full-length and truncated -fusion CFTR cDNAs are cloned into pGEM-4z vector and direct translation in a rabbit reticulocyte lysate system [Chen 1996]; expression of a fusion protein of glutathione S-transferase and nucleotide binding domain 1 [Howell 2004]; expression in Escherichia coli [Ramjeesingh 2001]; stable expressed in CHO cells and transiently transfected in Sf9 cells [Ramjeesingh 2001]; expression in Sf9 cells [Ketchum 2004]; expression of nucleotide binding domain 1 and nucleotide binding domain 2 separately and together in Sf9 cells [Kidd Jackie 2004]; expression in Xenopus laevis oocytes [Fuller 2005, Himmel 2004]; coexpressed with murine or human epithelial Na+ channel in Xenopus laevis oocytes [Yan 2004]; C terminally deca-histidine-tagged wild type human CFTR epxressed in baby hamster kidney-21 cells [Rosenberg 2004]; plasmid pQE60, encoding the CFTR amino acids 645-835 with COOH-terminal 6xHis tag, expressed in Escherichia coli, expression of Flag-wild type CFTR cRNA in Xenopus oocytes [Csanady 2005a]; coexpression of CFTR residues 1-414 with residues 433-1480, or residues 1-633 with 668-1480 in Xenopus laevis oocytes, to yield split CFTR channels, that lack most of the insertion or extension, respectively [Csanady 2005b]; expression in BHK cells [Carvalho-Oliveira 2004]; expression in Xenopus laevis [Mense 2006]; expression in CHO cell [Bompadre 2008, Zhou 2006, Shimizu 2010]; expression in BHK 21 cell [Cui 2006]; expression of GFP-tagged CFTR in isogenic lung epithelial cell lines [Bajmoczi 2009]; stable expression of wild-type and mutant DELTANBD2 CFTR in BHK-21 cell membranes [Aleksandrov 2008]; expression of wild-type and mutant enzymes in CHO cells [Sun 2008, Wang 2009]; expression of wild-type and mutant enzymes in HEK-293 cells [He 2008]; expression of FLAG-tagged wild-type CFTR in HEK-293 cells [Mio 2008]; CFTR genotyping in the Jewish and Arab population in Israel [Segal 2008]; expression of wild-type and mutant DELTAF508 in HEK-293 cells, and co-expression of CFTR halves [Rosser 2008]; overexpression of the 3HA-tagged wild-type enzyme as well as of mutant G551D CFTR and mutant DELTAF508 CFTR in BHK, CFBE and HeLa cells [Barriere 2009]; expression of mutant DELTAPhe508 in BHK cells and as His-tagged protein in Spodoptera frugiperda Sf9 cells [Wellhauser 2009]; the four domains comprising CFTR are encoded by a single gene comprising an N-terminal TMD1 and NBD1 and a C-terminal TMD2 and NBD2 [Muallem 2009]
Cloning in Homo sapiens: phylogenetic analysis and genotyping, expression of wild-type and mutant enzymes in Xenopus laevis oocytes [Jordan 2008]; expressed in Escherichia coli using as N-terminal His-tagged fusion protein [Lewis 2010]; expression in BHK cell [El Hiani 2012]; expression of recombinant NBD1, from residue 394 to residue 672, and NBD2, from residue 1191 to residue 1480, polypeptides in Escherichia coli [Galfre 2012]; transfection of CHO cells [Tsai 2010]; expression of a human CFTR variant in which all cysteines had been removed by mutagenesis, in baby hamster kidney cells [Wang 2012]; expression of a construct lacking Cys-residues, in CHO-cells [Bai 2011]; the CFTR gene is located on chromosome 7q31.31 [Gout 2012]; transient expression of the enzyme in HEK-293T cells [Wang 2015]; transient expression of either wild-type or mutant enzymes in HeLa cell membranes using a vaccinia virus/T7 RNA polymerase expression system [Randak 2013]; transient recombinant expression of wild-type and mutant enzymes in HEK-293T cells [Wei 2014]; transient expression of wild-type and mutant enzymes in HeLa cell membranes using a vaccinia virus/T7 RNA polymerase expression system, recombinant expression of wild-type and mutant enzymes in CHO cells and in HEK-293T cells, also using a vaccinia virus-T7 hybrid expression system for the latter cell type [Dong 2015]; recombinant expression of wild-type and mutant enzymes in CHO cells [Lin 2014]; recombinant expression of GFP-tagged wild-type and mutant enzymes in CHO cells [Gao 2015]; expressed in D-727 cells [Hildebrandt 2017]; expressed in Escherichia coli in HEK-293T cells [Wei 2016]; expressed in Xenopus laevis oocytes [Wang 2016]; expressed in Chinese hamster ovary and baby hamster kidney cells [Zwick 2016]; mutant enzymes are expressed in HeLa cells [Chen 2017]
Purification in Homo sapiens: the NBF1+R segment (nucleotide binding domain 1 and regulatory domain) and its mutant forms K464H and K464A [Annereau 2003]; purification from Sf9 membranes [Ketchum 2004]; of nucleotide binding domain 1 and nucleotide binding domain 2 from Sf9 cells [Kidd Jackie 2004]; Ni-NTA matrix and subsequent WGA-agorse affinity step [Rosenberg 2004]; by Ni-NTA resin [Csanady 2005a]; wild-type and mutant enzymes partially by subcellular fractionation [Sun 2008]; recombinant FLAG-tagged wild-type CFTR from HEK-293 cells by anti-FLAG and wheat germ agglutinin affinity chromatographies, and gel filtration [Mio 2008]; recombinant His-tagged mutant DELTAPhe508 from Sf9 cells by nickel affinity chromatography [Wellhauser 2009]; using Ni-NTA chromatography and gel filtration [Lewis 2010]; Ni-NTA column chromatography and gel filtration [Wang 2018]
Renaturation in Homo sapiens: the guanidine hydrochloride-solubilized and denatured wild-type and mutant NBF1+R proteins can be renatured at 25°C upon rapid dilution with a buffered solution containing glycerol [Annereau 2003]
Application in Homo sapiens: plays a role in cAMP-mediated apical-vasolateral ion and fluid transport [Fang 2006]; medicine (role of CFTR in pathological cases, metabolic labelling of CFTR ex vivo in human tissue) [van Barneveld 2006]; active scorpion venom of Leirus quinquestriatus hebraeus may be used as a tool to study the conformational changes that occur during CFTR gating [Fuller 2005]; medicine (CFTR is a phamacological target for activators and inhibitors, acivators are useful for phamacotherapy of cystic fibrosis, conversely, inhibitors are useful to treat secretory diarrhoea caused by enterotoxins) [Galietta 2004]; functions as a Cl- channel, important in transepithelial salt and water transport, Cl-channel pore at the first and sixth transmembrane region, positive charges attract Cl- ions into the pore [Linsdell 2006]; coexpression of CFTR and murine or human epithelial Na+ channel in Xenopus laevis oocytes results in an 3fold increase in CFTR Cl- current, and a reduced amiloride-sensitive current, C-terminal 20 amino acid residues of alpha epithelial Na+ channel functional response to CFTR activation [Yan 2004]; medicine (SB-300, which targets the CFTR Cl- channel, is a low cost extract from Croton lechleri and may present a complementary and alternative medicine approach for the treatment of fluid loss in watery diarrhea) [Fischer 2004]; reduced sensitivity to activation by cAMP-dependent protein kinase imparted by Ser 768 may serve to ensure activation of wild type CFTR by strong stimuli while dampening responses to weak signals [Csanady 2005a]; unaltered phosphorylation and ATP dependence of macrosopic current in severed CFTR channels lacking nucleotide-binding domain 1 insertion or extension [Csanady 2005b]; applicability of ten different antibodies under various fixation techniques for CFTR localization in fresh-brushed nasal epithelia cells collected from cystic fibrosis patients homozygous for F508del and control individuals [Carvalho-Oliveira 2004]; medicine (analysis of patients with hypertriglyceridemia for mutations in the CFTR gene. 13 out of 126 patients carried a mutation in CFTR, all carrying I556V. Multivariate analysis indicates that triglycerides, CFTR mutation 470V, and TNF promoter 863A are independent risk markers for hypertriglyceridemia) [Chang 2008]

References:
[Sheppard 1999] Sheppard, D.N.; Welsh, M.J. Structure and function of the CFTR chloride channel (1999), Physiol. Rev., 79, S23-45.
[Weinreich 1999] Weinreich, F.; Riordan, J.R.; Nagel, G. Dual effects of ADP and adenylylimidodiphosphate on CFTR channel kinetics show binding to two different nucleotide binding sites (1999), J. Gen. Physiol., 114, 55-70.
[Seibert 1999] Seibert, F.S.; Chang, X.B.; Aleksandrov, A.A.; Clarke, D.M.; Hanrahan, J.W.; Riordan, J.R. Influence of phosphorylation by protein kinase A on CFTR at the cell surface and endoplasmic reticulum (1999), Biochim. Biophys. Acta, 1461, 275-283.
[Naren 1998] Naren, A.P.; Quick, M.W.; Collawn, J.F.; Nelson, D.J.; Kirk, K.L. Syntaxin 1A inhibits CFTR chloride channels by means of domain-specific protein-protein interactions (1998), Proc. Natl. Acad. Sci. USA, 95, 10972-10977.
[Chen 1996] Chen, M.; Zhang, J.T. Membrane insertion, processing, and topology of cystic fibrosis transmembrane conductance regulator (CFTR) in microsomal membranes (1996), Mol. Membr. Biol., 13, 33-40.
[Tusnady 1997] Tusnady, G.E.; Bakos, E.; Varadi, A.; Sarkadi, B. Membrane topology distinguishes a subfamily of the ATP-binding cassette (ABC) transporters (1997), FEBS Lett., 402, 1-3.
[Price 1996] Price, M.P.; Ishihara, H.; Sheppard, D.N.; Welsh, M.J. Function of Xenopus cystic fibrosis transmembrane conductance regulator (CFTR) Cl- channels and use of human-Xenopus chimeras to investigate the pore properties of CFTR (1996), J. Biol. Chem., 271, 25184-25191.
[Kleizen 2000] Kleizen, B.; Braakman, I.; de Jonge, H.R. Regulated trafficking of the CFTR chloride channel (2000), Eur. J. Cell Biol., 79, 544-556.
[Annereau 2003] Annereau, J.P.; Ko, Y.H.; Pedersen, P.L. Cystic fibrosis transmembrane conductance regulator: the NBF1+R (nucleotide-binding fold 1 and regulatory domain) segment acting alone catalyses a Co2+/Mn2+/Mg2+-ATPase activity markedly inhibited by both Cd2+ and the transition-state analogue orthovanadate (2003), Biochem. J., 371, 451-462.
[Howell 2004] Howell, L.D.; Borchardt, R.; Kole, J.; Kaz, A.M.; Randak, C.; Cohn, J.A. Protein kinase A regulates ATP hydrolysis and dimerization by a CFTR (cystic fibrosis transmembrane conductance regulator) domain (2004), Biochem. J., 378, 151-159.
[Ramjeesingh 2001] Ramjeesingh, M.; Li, C.; Kogan, I.; Wang, Y.; Huan, L.J.; Bear, C.E. A monomer is the minimum functional unit required for channel and ATPase activity of the cystic fibrosis transmembrane conductance regulator (2001), Biochemistry, 40, 10700-10706.
[Ketchum 2004] Ketchum, C.J.; Rajendrakumar, G.V.; Maloney, P.C. Characterization of the adenosinetriphosphatase and transport activities of purified cystic fibrosis transmembrane conductance regulator (2004), Biochemistry, 43, 1045-1053.
[Kidd Jackie 2004] Kidd Jackie, F.; Ramjeesingh, M.; Stratford, F.; Huan, L.J.; Bear Christine, E. A heteromeric complex of the two nucleotide binding domains of cystic fibrosis transmembrane conductance regulator (CFTR) mediates ATPase activity (2004), J. Biol. Chem., 279, 41664-41669.
[Vergani 2003] Vergani, P.; Nairn, A.C.; Gadsby, D.C. On the mechanism of MgATP-dependent gating of CFTR Cl- channels (2003), J. Gen. Physiol., 121, 17-36.
[Fang 2006] Fang, X.; Song, Y.; Hirsch, J.; Galietta, L.J.; Pedemonte, N.; Zemans, R.L.; Dolganov, G.; Verkman, A.S.; Matthay, M.A. Contribution of CFTR to apical-basolateral fluid transport in cultured human alveolar epithelial type II cells (2006), Am. J. Physiol. Lung Cell Mol. Physiol., 290, L242-L249.
[van Barneveld 2006] van Barneveld, A.; Stanke, F.; Ballmann, M.; Naim, H.Y.; Tuemmler, B. Ex vivo biochemical analysis of CFTR in human rectal biopsies (2006), Biochim. Biophys. Acta, 1762, 393-397.
[Fuller 2005] Fuller, M.D.; Zhang, Z.R.; Cui, G.; McCarty, N.A. The block of CFTR by scorpion venom is state-dependent (2005), Biophys. J., 89, 3960-3975.
[Galietta 2004] Galietta, L.J.; Moran, O. Identification of CFTR activators and inhibitors: chance or design? (2004), Curr. Opin. Pharmacol., 4, 497-503.
[Himmel 2004] Himmel, B.; Nagel, G. Protein kinase-independent activation of CFTR by phosphatidylinositol phosphates (2004), EMBO Rep., 5, 85-90.
[Linsdell 2006] Linsdell, P. Mechanism of chloride permeation in the cystic fibrosis transmembrane conductance regulator chloride channel (2006), Exp. Physiol., 91, 123-129.
[Yan 2004] Yan, W.; Samaha, F.F.; Ramkumar, M.; Kleyman, T.R.; Rubenstein, R.C. Cystic fibrosis transmembrane conductance regulator differentially regulates human and mouse epithelial sodium channels in Xenopus oocytes (2004), J. Biol. Chem., 279, 23183-23192.
[Rosenberg 2004] Rosenberg, M.F.; Kamis, A.B.; Aleksandrov, L.A.; Ford, R.C.; Riordan, J.R. Purification and crystallization of the cystic fibrosis transmembrane conductance regulator (CFTR) (2004), J. Biol. Chem., 279, 39051-39057.
[Fischer 2004] Fischer, H.; Machen, T.E.; Widdicombe, J.H.; Carlson, T.J.; King, S.R.; Chow, J.W.; Illek, B. A novel extract SB-300 from the stem bark latex of Croton lechleri inhibits CFTR-mediated chloride secretion in human colonic epithelial cells (2004), J. Ethnopharmacol., 93, 351-357.
[Csanady 2005a] Csanady, L.; Seto-Young, D.; Chan, K.W.; Cenciarelli, C.; Angel, B.B.; Qin, J.; McLachlin, D.T.; Krutchinsky, A.N.; Chait, B.T.; Nairn, A.C.; Gadsby, D.C. Preferential phosphorylation of R-domain Serine 768 dampens activation of CFTR channels by PKA (2005), J. Gen. Physiol., 125, 171-186.
[Csanady 2005b] Csanady, L.; Chan, K.W.; Nairn, A.C.; Gadsby, D.C. Functional roles of nonconserved structural segments in CFTRs NH2-terminal nucleotide binding domain (2005), J. Gen. Physiol., 125, 43-55.
[Carvalho-Oliveira 2004] Carvalho-Oliveira, I.; Efthymiadou, A.; Malho, R.; Nogueira, P.; Tzetis, M.; Kanavakis, E.; Amaral, M.D.; Penque, D. CFTR localization in native airway cells and cell lines expressing wild-type or F508del-CFTR by a panel of different antibodies (2004), J. Histochem. Cytochem., 52, 193-203.
[Ramjeesingh 2008] Ramjeesingh, M.; Ugwu, F.; Stratford, F.L.; Huan, L.J.; Li, C.; Bear, C.E. The intact CFTR protein mediates ATPase rather than adenylate kinase activity (2008), Biochem. J., 412, 315-321.
[Chang 2008] Chang, Y.T.; Chang, M.C.; Su, T.C.; Liang, P.C.; Su, Y.N.; Kuo, C.H.; Wei, S.C.; Wong, J.M. Association of cystic fibrosis transmembrane conductance regulator (CFTR) mutation/variant/haplotype and tumor necrosis factor (TNF) promoter polymorphism in hyperlipidemic pancreatitis (2008), Clin. Chem., 54, 131-138.
[Mense 2006] Mense, M.; Vergani, P.; White, D.M.; Altberg, G.; Nairn, A.C.; Gadsby, D.C. In vivo phosphorylation of CFTR promotes formation of a nucleotide-binding domain heterodimer (2006), EMBO J., 25, 4728-4739.
[Bompadre 2008] Bompadre, S.G.; Li, M.; Hwang, T.C. Mechanism of G551D-CFTR (cystic fibrosis transmembrane conductance regulator) potentiation by a high affinity ATP analog (2008), J. Biol. Chem., 283, 5364-5369.
[Zhou 2006] Zhou, Z.; Wang, X.; Liu, H.Y.; Zou, X.; Li, M.; Hwang, T.C. The two ATP binding sites of cystic fibrosis transmembrane conductance regulator (CFTR) play distinct roles in gating kinetics and energetics (2006), J. Gen. Physiol., 128, 413-422.
[Cui 2006] Cui, L.; Aleksandrov, L.; Hou, Y.; Gentzsch, M.; Chen, J.; Riordan, J.R.; Aleksandrov, A.A. The role of cystic fibrosis transmembrane conductance regulator phenylalanine 508 side chain in ion channel gating (2006), J. Physiol., 572, 347-358.
[Serohijos 2008] Serohijos, A.W.; Hegedus, T.; Aleksandrov, A.A.; He, L.; Cui, L.; Dokholyan, N.V.; Riordan, J.R. Phenylalanine-508 mediates a cytoplasmic-membrane domain contact in the CFTR 3D structure crucial to assembly and channel function (2008), Proc. Natl. Acad. Sci. USA, 105, 3256-3261.
[Bajmoczi 2009] Bajmoczi, M.; Gadjeva, M.; Alper, S.L.; Pier, G.; Golan, D.E. Cystic fibrosis transmembrane conductance regulator and caveolin-1 regulate epithelial cell internalization of Pseudomonas aeruginosa (2009), Am. J. Physiol. Cell Physiol., 297, C263-C277.
[Aleksandrov 2008] Aleksandrov, L.; Aleksandrov, A.; Riordan, J.R. Mg2+-dependent ATP occlusion at the first nucleotide-binding domain (NBD1) of CFTR does not require the second (NBD2) (2008), Biochem. J., 416, 129-136.
[Sun 2008] Sun, F.; Mi, Z.; Condliffe, S.B.; Bertrand, C.A.; Gong, X.; Lu, X.; Zhang, R.; Latoche, J.D.; Pilewski, J.M.; Robbins, P.D.; Frizzell, R.A. Chaperone displacement from mutant cystic fibrosis transmembrane conductance regulator restores its function in human airway epithelia (2008), FASEB J., 22, 3255-3263.
[He 2008] He, L.; Aleksandrov, A.A.; Serohijos, A.W.; Hegedus, T.; Aleksandrov, L.A.; Cui, L.; Dokholyan, N.V.; Riordan, J.R. Multiple membrane-cytoplasmic domain contacts in the cystic fibrosis transmembrane conductance regulator (CFTR) mediate regulation of channel gating (2008), J. Biol. Chem., 283, 26383-26390.
[Mio 2008] Mio, K.; Ogura, T.; Mio, M.; Shimizu, H.; Hwang, T.C.; Sato, C.; Sohma, Y. Three-dimensional reconstruction of human cystic fibrosis transmembrane conductance regulator chloride channel revealed an ellipsoidal structure with orifices beneath the putative transmembrane domain (2008), J. Biol. Chem., 283, 30300-30310.
[Segal 2008] Segal, I.; Yaakov, Y.; Adler, S.N.; Blau, H.; Broide, E.; Santo, M.; Yahav, Y.; Klar, A.; Lerner, A.; Aviram, M.; Ellis, I.; Mountford, R.; Shteyer, E.; Kerem, E.; Wilschanski, M. Cystic fibrosis transmembrane conductance regulator ion channel function testing in recurrent acute pancreatitis (2008), J. Clin. Gastroenterol., 42, 810-814.
[Wang 2009] Wang, X.; Bompadre, S.G.; Li, M.; Hwang, T.C. Mutations at the signature sequence of CFTR create a Cd(2+)-gated chloride channel (2009), J. Gen. Physiol., 133, 69-77.
[Huang 2009] Huang, S.Y.; Bolser, D.; Liu, H.Y.; Hwang, T.C.; Zou, X. Molecular modeling of the heterodimer of human CFTRs nucleotide-binding domains using a protein-protein docking approach (2009), J. Mol. Graph. Model., 27, 822-828.
[Hwang 2009] Hwang, T.C.; Sheppard, D.N. Gating of the CFTR Cl- channel by ATP-driven nucleotide-binding domain dimerisation (2009), J. Physiol., 587, 2151-2161.
[Rosser 2008] Rosser, M.F.; Grove, D.E.; Chen, L.; Cyr, D.M. Assembly and misassembly of cystic fibrosis transmembrane conductance regulator: folding defects caused by deletion of F508 occur before and after the calnexin-dependent association of membrane spanning domain (MSD) 1 and MSD2 (2008), Mol. Biol. Cell, 19, 4570-4579.
[Barriere 2009] Barriere, H.; Bagdany, M.; Bossard, F.; Okiyoneda, T.; Wojewodka, G.; Gruenert, D.; Radzioch, D.; Lukacs, G.L. Revisiting the role of CFTR and counterion permeability in the pH regulation of endocytic organelles (2009), Mol. Biol. Cell, 20, 3125-3141.
[Wellhauser 2009] Wellhauser, L.; Chiaw, P.K.; Pasyk, S.; Li, C.; Ramjeesingh, M.; Bear, C.E. A small-molecule modulator interacts directly with DELTAPhe508-CFTR to modify its ATPase activity and conformational stability (2009), Mol. Pharmacol., 75, 1430-1438.
[Muallem 2009] Muallem, D.; Vergani, P. Review. ATP hydrolysis-driven gating in cystic fibrosis transmembrane conductance regulator (2009), Philos. Trans. R. Soc. Lond. B Biol. Sci., 364, 247-255.
[Jordan 2008] Jordan, I.K.; Kota, K.C.; Cui, G.; Thompson, C.H.; McCarty, N.A. Evolutionary and functional divergence between the cystic fibrosis transmembrane conductance regulator and related ATP-binding cassette transporters (2008), Proc. Natl. Acad. Sci. USA, 105, 18865-18870.
[Lewis 2010] Lewis, H.A.; Wang, C.; Zhao, X.; Hamuro, Y.; Conners, K.; Kearins, M.C.; Lu, F.; Sauder, J.M.; Molnar, K.S.; Coales, S.J.; Maloney, P.C.; Guggino, W.B.; Wetmore, D.R.; Weber, P.C.; Hunt, J.F. Structure and dynamics of NBD1 from CFTR characterized using crystallography and hydrogen/deuterium exchange mass spectrometry (2010), J. Mol. Biol., 396, 406-430.
[El Hiani 2012] El Hiani, Y.; Linsdell, P. Role of the juxtamembrane region of cytoplasmic loop 3 in the gating and conductance of the cystic fibrosis transmembrane conductance regulator chloride channel (2012), Biochemistry, 51, 3971-3981.
[Galfre 2012] Galfre, E.; Galeno, L.; Moran, O. A potentiator induces conformational changes on the recombinant CFTR nucleotide binding domains in solution (2012), Cell. Mol. Life Sci., 69, 3701-3713.
[Tsai 2010] Tsai, M.F.; Jih, K.Y.; Shimizu, H.; Li, M.; Hwang, T.C. Optimization of the degenerated interfacial ATP binding site improves the function of disease-related mutant cystic fibrosis transmembrane conductance regulator (CFTR) channels (2010), J. Biol. Chem., 285, 37663-37671.
[Wang 2012] Wang, W.; Linsdell, P. Alternating access to the transmembrane domain of the ATP-binding cassette protein cystic fibrosis transmembrane conductance regulator (ABCC7) (2012), J. Biol. Chem., 287, 10156-10165.
[Bai 2011] Bai, Y.; Li, M.; Hwang, T.C. Structural basis for the channel function of a degraded ABC transporter, CFTR (ABCC7) (2011), J. Gen. Physiol., 138, 495-507.
[Shimizu 2010] Shimizu, H.; Yu, Y.C.; Kono, K.; Kubota, T.; Yasui, M.; Li, M.; Hwang, T.C.; Sohma, Y. A stable ATP binding to the nucleotide binding domain is important for reliable gating cycle in an ABC transporter CFTR (2010), J. Physiol. Sci., 60, 353-362.
[Krasilnikov 2011] Krasilnikov, O.V.; Sabirov, R.Z.; Okada, Y. ATP hydrolysis-dependent asymmetry of the conformation of CFTR channel pore (2011), J. Physiol. Sci., 61, 267-278.
[Gout 2012] Gout, T. Role of ATP binding and hydrolysis in the gating of the cystic fibrosis transmembrane conductance regulator (2012), Ann. Thorac. Med., 7, 115-121.
[Wang 2015] Wang, G. Molecular basis for Fe(III)-independent curcumin potentiation of cystic fibrosis transmembrane conductance regulator activity (2015), Biochemistry, 54, 2828-2840.
[Randak 2013] Randak, C.O.; Dong, Q.; Ver Heul, A.R.; Elcock, A.H.; Welsh, M.J. ATP and AMP mutually influence their interaction with the ATP-binding cassette (ABC) adenylate kinase cystic fibrosis transmembrane conductance regulator (CFTR) at separate binding sites (2013), J. Biol. Chem., 288, 27692-27701.
[Wei 2014] Wei, S.; Roessler, B.C.; Chauvet, S.; Guo, J.; Hartman, J.L.; Kirk, K.L. Conserved allosteric hot spots in the transmembrane domains of cystic fibrosis transmembrane conductance regulator (CFTR) channels and multidrug resistance protein (MRP) pumps (2014), J. Biol. Chem., 289, 19942-19957.
[Dong 2015] Dong, Q.; Ernst, S.E.; Ostedgaard, L.S.; Shah, V.S.; Ver Heul, A.R.; Welsh, M.J.; Randak, C.O. Mutating the conserved Q-loop glutamine 1291 selectively disrupts adenylate kinase-dependent channel gating of the ATP-binding cassette (ABC) adenylate kinase cystic fibrosis transmembrane conductance regulator (CFTR) and reduces channel function in prima (2015), J. Biol. Chem., 290, 14140-14153.
[Lin 2014] Lin, W.Y.; Jih, K.Y.; Hwang, T.C. A single amino acid substitution in CFTR converts ATP to an inhibitory ligand (2014), J. Gen. Physiol., 144, 311-320.
[Gao 2015] Gao, X.; Hwang, T.C. Localizing a gate in CFTR (2015), Proc. Natl. Acad. Sci. USA, 112, 2461-2466.
[Hildebrandt 2017] Hildebrandt, E.; Khazanov, N.; Kappes, J.C.; Dai, Q.; Senderowitz, H.; Urbatsch, I.L. Specific stabilization of CFTR by phosphatidylserine (2017), Biochim. Biophys. Acta, 1859, 289-293 .
[Hoffmann 2018] Hoffmann, B.; Elbahnsi, A.; Lehn, P.; Decout, J.L.; Pietrucci, F.; Mornon, J.P.; Callebaut, I. Combining theoretical and experimental data to decipher CFTR 3D structures and functions (2018), Cell. Mol. Life Sci., 75, 3829-3855 .
[Wei 2016] Wei, S.; Roessler, B.C.; Icyuz, M.; Chauvet, S.; Tao, B.; Hartman, J.L.; Kirk, K.L. Long-range coupling between the extracellular gates and the intracellular ATP binding domains of multidrug resistance protein pumps and cystic fibrosis transmembrane conductance regulator channels (2016), FASEB J., 30, 1247-1262 .
[Xie 2016] Xie, C.; Cao, X.; Chen, X.; Wang, D.; Zhang, W.K.; Sun, Y.; Hu, W.; Zhou, Z.; Wang, Y.; Huang, P. Mechanosensitivity of wild-type and G551D cystic fibrosis transmembrane conductance regulator (CFTR) controls regulatory volume decrease in simple epithelia (2016), FASEB J., 30, 1579-1589 .
[Wang 2016] Wang, G.; Linsley, R.; Norimatsu, Y. External Zn2+ binding to cysteine-substituted cystic fibrosis transmembrane conductance regulator constructs regulates channel gating and curcumin potentiation (2016), FEBS J., 283, 2458-2475 .
[Zwick 2016] Zwick, M.; Esposito, C.; Hellstern, M.; Seelig, A. How phosphorylation and ATPase activity regulate anion flux though the cystic fibrosis transmembrane conductance regulator (CFTR) (2016), J. Biol. Chem., 291, 14483-14498 .
[Ehrhardt 2016] Ehrhardt, A.; Chung, W.J.; Pyle, L.C.; Wang, W.; Nowotarski, K.; Mulvihill, C.M.; Ramjeesingh, M.; Hong, J.; Velu, S.E.; Lewis, H.A.; Atwell, S.; Aller, S.; Bear, C.E.; Lukacs, G.L.; Kirk, K.L.; Sorscher, E.J. Channel gating regulation by the cystic fibrosis transmembrane conductance regulator (CFTR) first cytosolic loop (2016), J. Biol. Chem., 291, 1854-1865 .
[Wang 2018] Wang, C.; Aleksandrov, A.A.; Yang, Z.; Forouhar, F.; Proctor, E.A.; Kota, P.; An, J.; Kaplan, A.; Khazanov, N.; Boel, G.; Stockwell, B.R.; Senderowitz, H.; Dokholyan, N.V.; Riordan, J.R.; Brouillette, C.G.; Hunt, J.F. Ligand binding to a remote site thermodynamically corrects the F508del mutation in the human cystic fibrosis transmembrane conductance regulator (2018), J. Biol. Chem., 293, 17685-17704 .
[Chen 2017] Chen, J.H.; Xu, W.; Sheppard, D.N. Altering intracellular pH reveals the kinetic basis of intraburst gating in the CFTR Cl- channel (2017), J. Physiol., 595, 1059-1076 .